# Damage-control phosphatase ARMT1 (gene ARMT1, UniProt Q6AXB1, HMDBP13118); also called Acidic residue methyltransferase 1, Protein-glutamate O-methyltransferase, Sugar phosphate phosphatase ARMT1

Organism: Xenopus laevis
EC: 3.1.3.-, 2.1.1.-
Specific function: Metal-dependent phosphatase that shows phosphatase activity against several substrates, including fructose-1-phosphate and fructose-6-phosphate (By similarity). Its preference for fructose-1-phosphate, a strong glycating agent that causes DNA damage rather than a canonical yeast metabolite, suggests a damage-control function in hexose phosphate metabolism (By similarity). Has also been shown to have O-methyltransferase activity that methylates glutamate residues of target proteins to form gamma-glutamyl methyl ester residues (By similarity). Possibly methylates PCNA, suggesting it is involved in the DNA damage response (By similarity).
Domains: DUF89 (PF01937)

## Gene Ontology
Biological process: methylation; regulation of response to DNA damage stimulus
Molecular function: metal ion binding; S-adenosylmethionine-dependent methyltransferase activity; fructose 6-phosphate aldolase activity; fructose-1-phosphatase activity; protein carboxyl O-methyltransferase activity; protein-glutamate O-methyltransferase activity